an N-acyl-(4R)-4-hydroxysphinganine-1-phosphoinositol + GDP-alpha-D-mannose = mannosylinositol phosphorylphytoceramide + GDP + H(+)
Rhea reaction RHEA:35659

Participants:
- an N-acyl-(4R)-4-hydroxysphinganine-1-phosphoinositol [inositol phosphophytoceramide (t18:0)(1−)]: CHEBI:64940; formula C25H48NO12PR, charge -1; SMILES *C(=O)N[C@@H](COP(=O)([O-])O[C@@H]1[C@H](O)[C@H](O)[C@@H](O)[C@H](O)[C@H]1O)[C@H](O)[C@H](O)CCCCCCCCCCCCCC
- GDP-alpha-D-mannose [GDP-α-D-mannose(2−)]: CHEBI:57527; formula C16H23N5O16P2, charge -2; SMILES Nc1nc2c(ncn2[C@@H]2O[C@H](COP(=O)([O-])OP(=O)([O-])O[C@H]3O[C@H](CO)[C@@H](O)[C@H](O)[C@@H]3O)[C@@H](O)[C@H]2O)c(=O)[nH]1
- mannosylinositol phosphorylphytoceramide [Man-1-6-Ins-1-P-Cer(t18:0)(1−)]: CHEBI:72582; formula C31H58NO17PR, charge -1; SMILES *C(=O)N[C@@H](COP(=O)([O-])O[C@@H]1[C@H](O)[C@H](O)[C@@H](O)[C@H](O)[C@H]1OC1O[C@H](CO)[C@@H](O)[C@H](O)[C@@H]1O)[C@H](O)[C@H](O)CCCCCCCCCCCCCC
- GDP [GDP(3−)]: CHEBI:58189; formula C10H12N5O11P2, charge -3; SMILES Nc1nc2c(ncn2[C@@H]2O[C@H](COP(=O)([O-])OP(=O)([O-])[O-])[C@@H](O)[C@H]2O)c(=O)[nH]1
- H(+) [hydron]: CHEBI:15378; formula H, charge 1; SMILES [H+]
Reaction SMILES (left to right): *C(=O)N[C@@H](COP(=O)([O-])O[C@@H]1[C@H](O)[C@H](O)[C@@H](O)[C@H](O)[C@H]1O)[C@H](O)[C@H](O)CCCCCCCCCCCCCC.NC1=NC2=C(N=CN2[C@@H]2O[C@H](COP(=O)([O-])OP(=O)([O-])O[C@H]3O[C@H](CO)[C@@H](O)[C@H](O)[C@@H]3O)[C@@H](O)[C@H]2O)C(=O)N1>>*C(=O)N[C@@H](COP(=O)([O-])O[C@@H]1[C@H](O)[C@H](O)[C@@H](O)[C@H](O)[C@H]1OC1O[C@H](CO)[C@@H](O)[C@H](O)[C@@H]1O)[C@H](O)[C@H](O)CCCCCCCCCCCCCC.NC1=NC2=C(N=CN2[C@@H]2O[C@H](COP(=O)([O-])OP(=O)([O-])[O-])[C@@H](O)[C@H]2O)C(=O)N1.[H+]
Status: approved, chemically balanced.
Specific form of: an inositol-1-phosphophytoceramide + GDP-alpha-D-mannose = a mannosylinositol-1-phosphophytoceramide + GDP + H(+) (RHEA:33855)
